# PIK3R1 gain-of-function mutation
KEGG variant 5295v2, Homo sapiens
Type: Gain of function
Gene: PIK3R1  phosphoinositide-3-kinase regulatory subunit 1

Variations:
  mutations; OmimVar: 171833

Networks:
  TCR/BCR signaling (nt06537)

Diseases:
  Activated PI3K-delta syndrome (H01387)

References:
  Deau MC et al. A human immunodeficiency caused by mutations in the PIK3R1 gene. J Clin Invest 124:3923-8 (2014) PMID:25133428
